probable transcriptional regulator (PA4787)

Organism: Pseudomonas aeruginosa PAO1
Location: Cytoplasmic
General function: regulation of transcription, DNA-templated
Specific function: DNA binding, sequence-specific DNA binding transcription factor activity, sequence-specific DNA binding